N-(2-(4-bromocinnamylamino)ethyl)-5-isoquinolinesulfonamide (part 1 of 2)
Rattus norvegicus, Comparative Toxicogenomics Database, MeSH C063509

N-(2-(4-bromocinnamylamino)ethyl)-5-isoquinolinesulfonamide results in decreased expression of protein:
- Nfe2l2, Pink1 (PMID 29870751)

N-(2-(4-bromocinnamylamino)ethyl)-5-isoquinolinesulfonamide results in decreased phosphorylation of protein:
- Pln, Ryr2 (PMID 27495954)

N-(2-(4-bromocinnamylamino)ethyl)-5-isoquinolinesulfonamide results in decreased activity of protein:
- Rock2 (PMID 10998351)
- Rps6ka5 (PMID 15522277)

N-(2-(4-bromocinnamylamino)ethyl)-5-isoquinolinesulfonamide results in decreased secretion of protein:
- Gast (PMID 19208342)

N-(2-(4-bromocinnamylamino)ethyl)-5-isoquinolinesulfonamide results in decreased expression of mRNA:
- Th (PMID 18992715)

Interactions in context:
- N-(2-(4-bromocinnamylamino)ethyl)-5-isoquinolinesulfonamide inhibits the reaction [Chenodeoxycholic Acid inhibits the reaction [Ethinyl Estradiol results in decreased expression of ABCB11 mRNA]] (PMID 27743861)
- N-(2-(4-bromocinnamylamino)ethyl)-5-isoquinolinesulfonamide inhibits the reaction [Ursodeoxycholic Acid inhibits the reaction [Ethinyl Estradiol results in decreased expression of ABCB11 mRNA]] (PMID 27743861)
- N-(2-(4-bromocinnamylamino)ethyl)-5-isoquinolinesulfonamide inhibits the reaction [Chenodeoxycholic Acid inhibits the reaction [Ethinyl Estradiol results in decreased expression of ABCC2 mRNA]] (PMID 27743861)
- N-(2-(4-bromocinnamylamino)ethyl)-5-isoquinolinesulfonamide inhibits the reaction [Taurolithocholic Acid results in decreased activity of ABCC2 protein] (PMID 31300867)
- N-(2-(4-bromocinnamylamino)ethyl)-5-isoquinolinesulfonamide inhibits the reaction [Ursodeoxycholic Acid inhibits the reaction [Ethinyl Estradiol results in decreased expression of ABCC2 mRNA]] (PMID 27743861)
- N-(2-(4-bromocinnamylamino)ethyl)-5-isoquinolinesulfonamide inhibits the reaction [ADCYAP1 protein results in increased expression of SELENOT mRNA] (PMID 18198219)
- N-(2-(4-bromocinnamylamino)ethyl)-5-isoquinolinesulfonamide inhibits the reaction [ADM protein results in decreased activity of MAPK1 protein] (PMID 10374718)
- N-(2-(4-bromocinnamylamino)ethyl)-5-isoquinolinesulfonamide inhibits the reaction [T-2 Toxin results in decreased expression of AKNA mRNA] (PMID 29079362)
- N-(2-(4-bromocinnamylamino)ethyl)-5-isoquinolinesulfonamide inhibits the reaction [oxyphylla A results in increased phosphorylation of AKT1 protein] (PMID 32489702, 39233265)
- N-(2-(4-bromocinnamylamino)ethyl)-5-isoquinolinesulfonamide inhibits the reaction [Isoproterenol results in increased expression of ATF3 protein] (PMID 25136830)
- N-(2-(4-bromocinnamylamino)ethyl)-5-isoquinolinesulfonamide inhibits the reaction [Colforsin results in increased phosphorylation of CASK protein] (PMID 20067577)
- N-(2-(4-bromocinnamylamino)ethyl)-5-isoquinolinesulfonamide inhibits the reaction [[sodium bisulfite co-treated with sodium sulfite] results in increased cleavage of CASP3 protein] (PMID 21873648)
- N-(2-(4-bromocinnamylamino)ethyl)-5-isoquinolinesulfonamide inhibits the reaction [Epinephrine results in increased expression of CCND1 mRNA] (PMID 26964897)
- N-(2-(4-bromocinnamylamino)ethyl)-5-isoquinolinesulfonamide inhibits the reaction [Epinephrine results in increased expression of CCND1 protein] (PMID 17680988)
- N-(2-(4-bromocinnamylamino)ethyl)-5-isoquinolinesulfonamide inhibits the reaction [GCG protein results in increased expression of CCND1 mRNA] (PMID 26964897)
- N-(2-(4-bromocinnamylamino)ethyl)-5-isoquinolinesulfonamide inhibits the reaction [GCG protein results in increased expression of CCND1 protein] (PMID 26964897)
- N-(2-(4-bromocinnamylamino)ethyl)-5-isoquinolinesulfonamide inhibits the reaction [1,1-dimethylbutyl-1-deoxy-Delta(9)-THC inhibits the reaction [F2 protein results in increased expression of CD68 mRNA]] (PMID 27261088)
- N-(2-(4-bromocinnamylamino)ethyl)-5-isoquinolinesulfonamide inhibits the reaction [1,1-dimethylbutyl-1-deoxy-Delta(9)-THC inhibits the reaction [F2 protein results in increased expression of CD68 protein]] (PMID 27261088)
- N-(2-(4-bromocinnamylamino)ethyl)-5-isoquinolinesulfonamide inhibits the reaction [1,1-dimethylbutyl-1-deoxy-Delta(9)-THC inhibits the reaction [F2 protein results in increased expression of CD86 mRNA]] (PMID 27261088)
- N-(2-(4-bromocinnamylamino)ethyl)-5-isoquinolinesulfonamide inhibits the reaction [CFTR protein affects the transport of Water] (PMID 12606488)
- N-(2-(4-bromocinnamylamino)ethyl)-5-isoquinolinesulfonamide inhibits the reaction [[1,1-dimethylbutyl-1-deoxy-Delta(9)-THC co-treated with F2 protein] results in increased expression of CHI3L3 mRNA] (PMID 27261088)
- N-(2-(4-bromocinnamylamino)ethyl)-5-isoquinolinesulfonamide inhibits the reaction [Atorvastatin results in increased expression of CPT1A mRNA] (PMID 19053045)
- N-(2-(4-bromocinnamylamino)ethyl)-5-isoquinolinesulfonamide inhibits the reaction [1-Methyl-3-isobutylxanthine promotes the reaction [FSHB protein promotes the reaction [Testosterone results in increased phosphorylation of CREB1 protein]]] (PMID 21177760)
- N-(2-(4-bromocinnamylamino)ethyl)-5-isoquinolinesulfonamide inhibits the reaction [Capsaicin results in increased phosphorylation of CREB1 protein] (PMID 15385614, 16159392)
- N-(2-(4-bromocinnamylamino)ethyl)-5-isoquinolinesulfonamide inhibits the reaction [Colforsin results in increased phosphorylation of CREB1 protein] (PMID 10908723, 17680988, 18004999)
- N-(2-(4-bromocinnamylamino)ethyl)-5-isoquinolinesulfonamide inhibits the reaction [Epinephrine results in increased phosphorylation of CREB1 protein] (PMID 17680988)
- N-(2-(4-bromocinnamylamino)ethyl)-5-isoquinolinesulfonamide inhibits the reaction [[manganese chloride results in increased abundance of Manganese] which results in increased phosphorylation of CREB1 protein] (PMID 30951808)
- N-(2-(4-bromocinnamylamino)ethyl)-5-isoquinolinesulfonamide inhibits the reaction [[Oxygen co-treated with Glucose deficiency co-treated with 2-(4-methoxyphenyl)ethyl-2-acetamido-2-deoxyglucopyranoside] results in increased phosphorylation of CREB1 protein] (PMID 24726522)
- N-(2-(4-bromocinnamylamino)ethyl)-5-isoquinolinesulfonamide inhibits the reaction [oxyphylla A results in increased phosphorylation of CREB1 protein] (PMID 39233265)
- N-(2-(4-bromocinnamylamino)ethyl)-5-isoquinolinesulfonamide inhibits the reaction [Phenylephrine results in increased phosphorylation of and results in increased activity of CREB1 protein] (PMID 15522277)
- N-(2-(4-bromocinnamylamino)ethyl)-5-isoquinolinesulfonamide inhibits the reaction [Roflumilast promotes the reaction [Nitroprusside results in increased phosphorylation of CREB1 protein]] (PMID 18276108)
- N-(2-(4-bromocinnamylamino)ethyl)-5-isoquinolinesulfonamide inhibits the reaction [Epinephrine results in increased phosphorylation of CTNNB1 protein] (PMID 26964897)
- N-(2-(4-bromocinnamylamino)ethyl)-5-isoquinolinesulfonamide inhibits the reaction [GCG protein results in increased phosphorylation of CTNNB1 protein] (PMID 26964897)
- N-(2-(4-bromocinnamylamino)ethyl)-5-isoquinolinesulfonamide inhibits the reaction [bisphenol A results in increased expression of and results in increased activity of CYP19A1 protein] (PMID 20096755)
- N-(2-(4-bromocinnamylamino)ethyl)-5-isoquinolinesulfonamide inhibits the reaction [Benzo(a)pyrene results in increased expression of CYP1B1 protein] (PMID 25233930)
- N-(2-(4-bromocinnamylamino)ethyl)-5-isoquinolinesulfonamide inhibits the reaction [TNF protein promotes the reaction [Benzo(a)pyrene results in increased expression of CYP1B1 protein]] (PMID 25233930)
- N-(2-(4-bromocinnamylamino)ethyl)-5-isoquinolinesulfonamide inhibits the reaction [[2,3,4,5-Tetrahydro-7,8-dihydroxy-1-phenyl-1H-3-benzazepine results in increased activity of DRD1 protein] which results in increased phosphorylation of GRIN1 protein] (PMID 14622123)
- N-(2-(4-bromocinnamylamino)ethyl)-5-isoquinolinesulfonamide inhibits the reaction [[Dopamine results in increased activity of DRD1 protein] which results in increased phosphorylation of GRIN1 protein] (PMID 14622123)
- N-(2-(4-bromocinnamylamino)ethyl)-5-isoquinolinesulfonamide inhibits the reaction [[EDN1 protein binds to and results in increased activity of EDNRB protein] which results in increased activity of NOS1 protein] (PMID 15245872)
- N-(2-(4-bromocinnamylamino)ethyl)-5-isoquinolinesulfonamide inhibits the reaction [EDN1 protein results in increased secretion of Norepinephrine] (PMID 14759557)
- N-(2-(4-bromocinnamylamino)ethyl)-5-isoquinolinesulfonamide inhibits the reaction [[EDN3 protein binds to and results in increased activity of EDNRB protein] which results in increased activity of NOS1 protein] (PMID 15245872)
- N-(2-(4-bromocinnamylamino)ethyl)-5-isoquinolinesulfonamide inhibits the reaction [Isoproterenol results in increased expression of EGR1 protein] (PMID 15621046)
- N-(2-(4-bromocinnamylamino)ethyl)-5-isoquinolinesulfonamide inhibits the reaction [Quercetin results in increased expression of EGR1 mRNA] (PMID 22174042)
- N-(2-(4-bromocinnamylamino)ethyl)-5-isoquinolinesulfonamide inhibits the reaction [Quercetin results in increased expression of EGR1 protein] (PMID 22174042)
- N-(2-(4-bromocinnamylamino)ethyl)-5-isoquinolinesulfonamide inhibits the reaction [[1,1-dimethylbutyl-1-deoxy-Delta(9)-THC co-treated with F2 protein] results in increased expression of MRC1 mRNA] (PMID 27261088)
- N-(2-(4-bromocinnamylamino)ethyl)-5-isoquinolinesulfonamide inhibits the reaction [[1,1-dimethylbutyl-1-deoxy-Delta(9)-THC co-treated with F2 protein] results in increased expression of MRC1 protein] (PMID 27261088)
- N-(2-(4-bromocinnamylamino)ethyl)-5-isoquinolinesulfonamide inhibits the reaction [Bucladesine results in increased expression of FAS mRNA] (PMID 12414803)
- N-(2-(4-bromocinnamylamino)ethyl)-5-isoquinolinesulfonamide inhibits the reaction [Dobutamine results in increased activity of [JUN protein binds to JUND protein binds to FOS protein]] (PMID 15179140)
- N-(2-(4-bromocinnamylamino)ethyl)-5-isoquinolinesulfonamide inhibits the reaction [1-Methyl-3-isobutylxanthine promotes the reaction [FSHB protein inhibits the reaction [Testosterone results in increased phosphorylation of MAPK1 protein]]] (PMID 21177760)
- N-(2-(4-bromocinnamylamino)ethyl)-5-isoquinolinesulfonamide inhibits the reaction [1-Methyl-3-isobutylxanthine promotes the reaction [FSHB protein inhibits the reaction [Testosterone results in increased phosphorylation of MAPK3 protein]]] (PMID 21177760)
- N-(2-(4-bromocinnamylamino)ethyl)-5-isoquinolinesulfonamide inhibits the reaction [FSHB protein promotes the reaction [1-Methyl-3-isobutylxanthine inhibits the reaction [Testosterone results in increased phosphorylation of MAPK1 protein]]] (PMID 21177760)
- N-(2-(4-bromocinnamylamino)ethyl)-5-isoquinolinesulfonamide inhibits the reaction [FSHB protein promotes the reaction [1-Methyl-3-isobutylxanthine inhibits the reaction [Testosterone results in increased phosphorylation of MAPK3 protein]]] (PMID 21177760)
- N-(2-(4-bromocinnamylamino)ethyl)-5-isoquinolinesulfonamide inhibits the reaction [FSHB protein results in increased phosphorylation of TSC2 protein] (PMID 17510244)
- N-(2-(4-bromocinnamylamino)ethyl)-5-isoquinolinesulfonamide inhibits the reaction [GCG protein results in increased expression of MYC mRNA] (PMID 26964897)
- N-(2-(4-bromocinnamylamino)ethyl)-5-isoquinolinesulfonamide inhibits the reaction [T-2 Toxin results in decreased expression of GH1 mRNA] (PMID 29079362)
- N-(2-(4-bromocinnamylamino)ethyl)-5-isoquinolinesulfonamide inhibits the reaction [[1-(4-(6-bromobenzo(1,3)dioxol-5-yl)-3a,4,5,9b-tetrahydro-3H-cyclopenta(c)quinolin-8-yl)ethanone binds to and results in increased activity of GPER1 protein] which results in increased expression of SLC1A2 mRNA] (PMID 22645130)
- N-(2-(4-bromocinnamylamino)ethyl)-5-isoquinolinesulfonamide inhibits the reaction [[1-(4-(6-bromobenzo(1,3)dioxol-5-yl)-3a,4,5,9b-tetrahydro-3H-cyclopenta(c)quinolin-8-yl)ethanone binds to and results in increased activity of GPER1 protein] which results in increased expression of SLC1A2 protein] (PMID 22645130)
- N-(2-(4-bromocinnamylamino)ethyl)-5-isoquinolinesulfonamide promotes the reaction [Acetaminophen results in increased activity of GPT protein] (PMID 24910983)
- N-(2-(4-bromocinnamylamino)ethyl)-5-isoquinolinesulfonamide promotes the reaction [Acetaminophen results in decreased expression of and results in decreased activity of GPX1 protein] (PMID 24910983)
- N-(2-(4-bromocinnamylamino)ethyl)-5-isoquinolinesulfonamide inhibits the reaction [Colforsin results in increased phosphorylation of GRIN1 protein] (PMID 14622123)
- N-(2-(4-bromocinnamylamino)ethyl)-5-isoquinolinesulfonamide inhibits the reaction [Colforsin results in increased expression of GRIN2B protein] (PMID 20067577)
- N-(2-(4-bromocinnamylamino)ethyl)-5-isoquinolinesulfonamide inhibits the reaction [oxyphylla A results in increased phosphorylation of GSK3B protein] (PMID 39233265)
- N-(2-(4-bromocinnamylamino)ethyl)-5-isoquinolinesulfonamide inhibits the reaction [8-Bromo Cyclic Adenosine Monophosphate results in increased expression of HMOX1 mRNA] (PMID 15179140)
- N-(2-(4-bromocinnamylamino)ethyl)-5-isoquinolinesulfonamide inhibits the reaction [Colforsin results in increased expression of HMOX1 protein] (PMID 16439612)
- N-(2-(4-bromocinnamylamino)ethyl)-5-isoquinolinesulfonamide inhibits the reaction [Dobutamine results in increased expression of HMOX1 mRNA] (PMID 15179140)
- N-(2-(4-bromocinnamylamino)ethyl)-5-isoquinolinesulfonamide inhibits the reaction [Dobutamine results in increased expression of HMOX1 protein] (PMID 15179140)
- N-(2-(4-bromocinnamylamino)ethyl)-5-isoquinolinesulfonamide inhibits the reaction [ferric ammonium citrate results in increased expression of HMOX1 protein] (PMID 16439612)
- N-(2-(4-bromocinnamylamino)ethyl)-5-isoquinolinesulfonamide inhibits the reaction [hexacyanoferrate III results in increased expression of HMOX1 protein] (PMID 16439612)
- N-(2-(4-bromocinnamylamino)ethyl)-5-isoquinolinesulfonamide inhibits the reaction [Nitroprusside results in increased expression of HMOX1 protein] (PMID 16439612)
- N-(2-(4-bromocinnamylamino)ethyl)-5-isoquinolinesulfonamide inhibits the reaction [2,2',4,4'-tetrabromodiphenyl ether results in increased expression of HSD11B1 mRNA] (PMID 33581290)
- N-(2-(4-bromocinnamylamino)ethyl)-5-isoquinolinesulfonamide inhibits the reaction [Ammonia results in increased secretion of IL1B protein] (PMID 23284918)
- N-(2-(4-bromocinnamylamino)ethyl)-5-isoquinolinesulfonamide inhibits the reaction [T-2 Toxin results in increased expression of IL1B mRNA] (PMID 29079362)
- N-(2-(4-bromocinnamylamino)ethyl)-5-isoquinolinesulfonamide inhibits the reaction [Ammonia results in increased secretion of IL6 protein] (PMID 23284918)
- N-(2-(4-bromocinnamylamino)ethyl)-5-isoquinolinesulfonamide inhibits the reaction [KNG1 promotes the reaction [Capsaicin results in increased secretion of TAC1 protein]] (PMID 15750287)
- N-(2-(4-bromocinnamylamino)ethyl)-5-isoquinolinesulfonamide affects the reaction [Levodopa results in increased phosphorylation of MAPK1 protein] (PMID 25044243)
- N-(2-(4-bromocinnamylamino)ethyl)-5-isoquinolinesulfonamide inhibits the reaction [Colforsin promotes the reaction [1-Methyl-3-isobutylxanthine inhibits the reaction [Testosterone results in increased phosphorylation of MAPK1 protein]]] (PMID 21177760)
- N-(2-(4-bromocinnamylamino)ethyl)-5-isoquinolinesulfonamide inhibits the reaction [Colforsin results in increased phosphorylation of MAPK1 protein] (PMID 18004999)
- N-(2-(4-bromocinnamylamino)ethyl)-5-isoquinolinesulfonamide inhibits the reaction [Nitroprusside results in increased phosphorylation of MAPK1 protein] (PMID 16439612)
- N-(2-(4-bromocinnamylamino)ethyl)-5-isoquinolinesulfonamide inhibits the reaction [Quercetin promotes the reaction [Glucose results in increased expression of MAPK1 protein modified form]] (PMID 20860660)
- N-(2-(4-bromocinnamylamino)ethyl)-5-isoquinolinesulfonamide results in increased phosphorylation of and results in increased activity of MAPK1 protein (PMID 12657697)
- N-(2-(4-bromocinnamylamino)ethyl)-5-isoquinolinesulfonamide affects the reaction [Levodopa results in increased phosphorylation of MAPK3 protein] (PMID 25044243)
- N-(2-(4-bromocinnamylamino)ethyl)-5-isoquinolinesulfonamide inhibits the reaction [Capsaicin results in increased phosphorylation of MAPK3 protein] (PMID 15385614)
- N-(2-(4-bromocinnamylamino)ethyl)-5-isoquinolinesulfonamide inhibits the reaction [Colforsin promotes the reaction [1-Methyl-3-isobutylxanthine inhibits the reaction [Testosterone results in increased phosphorylation of MAPK3 protein]]] (PMID 21177760)
- N-(2-(4-bromocinnamylamino)ethyl)-5-isoquinolinesulfonamide inhibits the reaction [Colforsin results in increased phosphorylation of MAPK3 protein] (PMID 18004999)
- N-(2-(4-bromocinnamylamino)ethyl)-5-isoquinolinesulfonamide inhibits the reaction [Nitroprusside results in increased phosphorylation of MAPK3 protein] (PMID 16439612)
- N-(2-(4-bromocinnamylamino)ethyl)-5-isoquinolinesulfonamide inhibits the reaction [Quercetin promotes the reaction [Glucose results in increased expression of MAPK3 protein modified form]] (PMID 20860660)
- N-(2-(4-bromocinnamylamino)ethyl)-5-isoquinolinesulfonamide promotes the reaction [Ro 31-8425 inhibits the reaction [Capsaicin results in increased phosphorylation of MAPK3 protein]] (PMID 15385614)
- N-(2-(4-bromocinnamylamino)ethyl)-5-isoquinolinesulfonamide results in increased phosphorylation of and results in increased activity of MAPK3 protein (PMID 12657697)
- Ro 31-8425 promotes the reaction [N-(2-(4-bromocinnamylamino)ethyl)-5-isoquinolinesulfonamide inhibits the reaction [Capsaicin results in increased phosphorylation of MAPK3 protein]] (PMID 15385614)
- N-(2-(4-bromocinnamylamino)ethyl)-5-isoquinolinesulfonamide inhibits the reaction [Atorvastatin inhibits the reaction [Fructose results in increased activity of MLXIPL protein]] (PMID 19053045)
- N-(2-(4-bromocinnamylamino)ethyl)-5-isoquinolinesulfonamide inhibits the reaction [T-2 Toxin results in increased expression of MMP9 mRNA] (PMID 29079362)
